Equation: phycoerythrobilin-L-cysteinyl(84)-[C-phycoerythrin beta-subunit] = apo-L-cysteinyl(84)-[C-phycoerythrin beta-subunit] + (2R,3E)-phycoerythrobilin
Participants:
- phycoerythrobilin-L-cysteinyl(84)-[C-phycoerythrin beta-subunit]: GENERIC:11242; reactive part S-3-[(2R)-phycoerythrobilin]-L-cysteine residue (CHEBI:85279, position 84)
- apo-L-cysteinyl(84)-[C-phycoerythrin beta-subunit]: GENERIC:11233; reactive part L-cysteine residue (CHEBI:29950, position 84)
- (2R,3E)-phycoerythrobilin [(3E)-phycoerythrobilin(2−)]: CHEBI:85276; formula C33H36N4O6, charge -2; SMILES C=CC1=C(C)[C@@H](Cc2[nH]c(/C=C3\N=C(/C=C4\NC(=O)[C@H](C)\C4=C/C)C(C)=C3CCC(=O)[O-])c(CCC(=O)[O-])c2C)NC1=O
Reaction SMILES (left to right): *N[C@@H](CS[C@@H](C)[C@@]1([H])/C(=C/C2=N/C(=C\C3=C(CCC(=O)[O-])C(C)=C(C[C@@]4([H])NC(=O)C(C=C)=C4C)N3)C(CCC(=O)[O-])=C2C)NC(=O)[C@@H]1C)C(*)=O>>*N[C@@H](CS)C(*)=O.[H][C@]1(CC2=C(C)C(CCC(=O)[O-])=C(/C=C3\N=C(/C=C4\NC(=O)[C@H](C)\C4=C/C)C(C)=C3CCC(=O)[O-])N2)NC(=O)C(C=C)=C1C
Status: approved, chemically balanced.

Enzymes curated in Swiss-Prot (8 proteins, 8 organisms):
- Gracilaria tenuistipitata var. liui (Red alga): cpcS (Q6B8Q1; curator inference)
- Guillardia theta (strain CCMP2712) (Cryptophyte): CPES (A0A0C3TSY4; curator inference; PMID:25096577, PMID:34537203)
- Microchaete diplosiphon (Fremyella diplosiphon): cpeS (Q9ALZ8; curator inference; PMID:12067341)
- Nostoc sp. (strain PCC 7120 / SAG 25.82 / UTEX 2576): cpcS1 (Q8YZ70; physiological direction right-to-left; curator inference; PMID:17726096)
- Porphyra purpurea (Red seaweed) (Ulva purpurea): cpcS (P51235; curator inference)
- Prochlorococcus marinus subsp. pastoris (strain CCMP1986 / NIES-2087 / MED4): cpeS (Q7V2Z2; physiological direction right-to-left; curator inference; PMID:20876568)
- Pyropia yezoensis (Susabi-nori) (Porphyra yezoensis): cpcS (Q1XDQ2; curator inference)
- Thermosynechococcus vestitus (strain NIES-2133 / IAM M-273 / BP-1): cpcS (Q8DI91; physiological direction right-to-left; curator inference; PMID:24215428)

Literature: PMID:16452471, PMID:18199753, PMID:19864423, PMID:17726096

Enzyme classification: EC 4.4.1.29, phycobiliprotein cysteine-84 phycobilin lyase
Cross-references: MetaCyc RXN-15998
Comment: The position Cys84 refers to the Anabaena sp. protein. In other organisms the number can vary slightly.
Rhea entry RHEA:45508.
